Organism: Chlorobium phaeobacteroides (strain DSM 266 / SMG 266 / 2430)

Sub-pathway: deamido-NAD(+) from nicotinate D-ribonucleotide
Step 1 of 1: Probable nicotinate-nucleotide adenylyltransferase, gene nadD (Cpha266_2703), UniProt A1BJW0, EC 2.7.7.18
  nicotinate beta-D-ribonucleotide + ATP + H(+) = deamido-NAD(+) + diphosphate [RHEA:22860]
  Evidence for the pathway: by sequence model

Sub-pathway: NAD(+) from deamido-NAD(+) (ammonia route)
Step 1 of 1: NH(3)-dependent NAD(+) synthetase, gene nadE (Cpha266_0810), UniProt A1BEN4, EC 6.3.1.5
  deamido-NAD(+) + NH4(+) + ATP = AMP + diphosphate + NAD(+) + H(+) [RHEA:21188]
  Function: Catalyzes the ATP-dependent amidation of deamido-NAD to form NAD. Uses ammonia as a nitrogen source.
  Evidence for the pathway: by sequence model

Sub-pathway: quinolinate from iminoaspartate
Step 1 of 1: Quinolinate synthase, gene nadA (Cpha266_0821), UniProt A1BEP5, EC 2.5.1.72
  iminosuccinate + dihydroxyacetone phosphate => quinolinate + phosphate + 2 H2O + H(+) [RHEA:25888]
  Cofactors: [4Fe-4S] cluster
  Location: Cytoplasm
  Function: Catalyzes the condensation of iminoaspartate with dihydroxyacetone phosphate to form quinolinate.
  Evidence for the pathway: by sequence model

Pathway: NAD(+) biosynthesis (cofactor biosynthesis) in Chlorobium phaeobacteroides (strain DSM 266 / SMG 266 / 2430).
